Reaction: beta-D-galactose + 2,4-Dinitrothiophenol = 2,4-Dinitrothiophenyl-beta-D-galactopyranoside + H2O
Not balanced or not checked.
Compounds:
- beta-D-galactose (MNXM112; chebi:27667), C6H12O6, charge 0, SMILES OC[C@H]1O[C@@H](O)[C@H](O)[C@@H](O)[C@H]1O
- 2,4-Dinitrothiophenol (MNXM165625; sabiorkM:25331), C6H4N2O4S, charge 0, SMILES O=[N+]([O-])C1=CC([N+](=O)[O-])=C(S)C=C1
- 2,4-Dinitrothiophenyl-beta-D-galactopyranoside (MNXM165626; sabiorkM:25361)
- H2O (WATER; mnx:WATER), H2O, charge 0, SMILES [H]O[H]

The same reaction in each source database:
- SABIO-RK: H2O + 2,4-Dinitrothiophenyl-beta-D-galactopyranoside = beta-D-Galactose + 2,4-Dinitrothiophenol

Names: beta-galactosidase
EC numbers: 3.2.1.23 (beta-galactosidase)
Source identifiers: SABIO-RK 10450
MetaNetX MNXR129727
